MNXR194597: reaction in the MetaNetX namespace

Reaction: a D-mannosyl-alpha-1->6-inositol-1-phosphate (MNXM1128562) + an N-acyl-sphingoid base (MNXM1364139) + H(+) (MNXM1) = an alpha-mannosylinositol-1-phosphoceramide (MNXM1133421) + H2O (WATER)
Mass and charge balanced.
Compounds:
- a D-mannosyl-alpha-1->6-inositol-1-phosphate (MNXM1128562; chebi:167051), C12H21O14P, charge -2, SMILES O=P([O-])([O-])O[C@@H]1[C@H](O)[C@H](O)[C@@H](O)[C@H](O)[C@H]1O[C@H]1O[C@H](CO)[C@@H](O)[C@H](O)[C@@H]1O
- an N-acyl-sphingoid base (MNXM1364139; chebi:83273), C4H7NO3*2, charge 0, SMILES [*]C(=O)N[C@@H](CO)[C@@H]([*])O
- H(+) (MNXM1; mnx:PROTON), H, charge 1, SMILES [H+]
- an alpha-mannosylinositol-1-phosphoceramide (MNXM1133421; chebi:166921), C16H27NO16P*2, charge -1, SMILES [*]C(=O)N[C@@H](COP(=O)([O-])O[C@@H]1[C@H](O)[C@H](O)[C@@H](O)[C@H](O)[C@H]1O[C@H]1O[C@H](CO)[C@@H](O)[C@H](O)[C@@H]1O)[C@@H]([*])O
- H2O (WATER; mnx:WATER), H2O, charge 0, SMILES [H]O[H]

The same reaction in each source database:
- Rhea 66312: an alpha-mannosylinositol-1-phosphoceramide + H2O = a D-mannosyl-alpha-1->6-inositol-1-phosphate + an N-acyl-sphingoid base + H(+)
